Organism: Salmonella heidelberg (strain SL476)

Sub-pathway: 1-deoxy-D-xylulose 5-phosphate from D-glyceraldehyde 3-phosphate and pyruvate
Step 1 of 1: 1-deoxy-D-xylulose-5-phosphate synthase, gene dxs (SeHA_C0524), UniProt B4T8R3, EC 2.2.1.7
  D-glyceraldehyde 3-phosphate + pyruvate + H(+) = 1-deoxy-D-xylulose 5-phosphate + CO2 [RHEA:12605]
  Cofactors: Mg(2+), thiamine diphosphate
  Evidence for the pathway: by sequence model

Pathway: 1-deoxy-D-xylulose 5-phosphate biosynthesis (metabolic intermediate biosynthesis) in Salmonella heidelberg (strain SL476).
